# Ras-related protein Rab-6
KEGG ortholog K07893
Symbol: RAB6
EC: 3.6.5.2

Functional classification:
KEGG Orthology (KO) > Brite Hierarchies > Protein families: genetic information processing > Membrane trafficking
KEGG Orthology (KO) > Brite Hierarchies > Protein families: signaling and cellular processes > Exosome
KEGG Orthology (KO) > Brite Hierarchies > Protein families: signaling and cellular processes > GTP-binding proteins
Enzymes > 3. Hydrolases > 3.6  Acting on acid anhydrides > 3.6.5  Acting on GTP to facilitate cellular and subcellular movement > 3.6.5.2  small monomeric GTPase
Membrane trafficking > Endosome - Golgi transport > Rab GTPases and associated proteins > Rab GTPases
Membrane trafficking > Endoplasmic reticulum (ER) - Golgi transport > Retrieval pathways > Rab GTPases
Exosome > Exosomal proteins > Exosomal proteins of colorectal cancer cells
Exosome > Exosomal proteins > Exosomal proteins of bladder cancer cells
GTP-binding proteins > Small (monomeric) G-proteins > Rab Family > Rab6/41 [OT]

Genes in model organisms:
Homo sapiens (human): RAB6D, RAB6A, RAB6C
Mus musculus (house mouse): Rab6a
Drosophila melanogaster (fruit fly): Rab6
Caenorhabditis elegans (nematode): rab-6.1, rab-6.2
Arabidopsis thaliana (thale cress): RABH1d, RAB6A, RABH1e
Rattus norvegicus (rat): Rab6a
Danio rerio (zebrafish): rab6a
Schizosaccharomyces pombe (fission yeast): ryh1
Oryza sativa japonica (Japanese rice): 4343293

References:
Matsuto M et al. Reconstitution of the targeting of Rab6A to the Golgi apparatus in semi-intact HeLa cells: A role of BICD2 in stabilizing Rab6A on Golgi membranes and a  concerted role of Rab6A/BICD2 interactions in Golgi-to-ER retrograde transport. Biochim Biophys Acta 1853:2592-609 (2015) doi:10.1016/j.bbamcr.2015.05.005
Purcell K and Artavanis-Tsakonas S. The developmental role of warthog, the notch modifier encoding Drab6. J Cell Biol 146:731-40 (1999) doi:10.1083/jcb.146.4.731
Tian K et al. Methylation of WTH3, a possible drug resistant gene, inhibits p53 regulated expression. BMC Cancer 8:327 (2008) doi:10.1186/1471-2407-8-327
